Enzyme: hydroxymethylglutaryl-CoA reductase
EC 1.1.1.88
Class: Oxidoreductases > Acting on the CH-OH group of donors > With NAD+ or NADP+ as acceptor
Systematic name: (R)-mevalonate:NAD+ oxidoreductase (CoA-acylating)
Also called: beta-hydroxy-beta-methylglutaryl coenzyme A reductase (ambiguous); beta-hydroxy-beta-methylglutaryl CoA-reductase (ambiguous); 3-hydroxy-3-methylglutaryl coenzyme A reductase (ambiguous); hydroxymethylglutaryl coenzyme A reductase (ambiguous)

## Reaction
- (R)-mevalonate + CoA + 2 NAD+ = 3-hydroxy-3-methylglutaryl-CoA + 2 NADH + 2 H+

## Reactions in KEGG
- (R)-Mevalonate + CoA + 2 NAD+ <=> (S)-3-Hydroxy-3-methylglutaryl-CoA + 2 NADH + 2 H+ (R02081)

## Substrates
- (R)-mevalonate; CoA; NAD+

## Products
- 3-hydroxy-3-methylglutaryl-CoA; NADH; H+

## Pathways
- Terpenoid backbone biosynthesis (map00900)
- Biosynthesis of secondary metabolites (map01110)

## Orthologs
- hydroxymethylglutaryl-CoA reductase (mvaA, K00054)

## History
- EC 1.1.1.88 created 1972, modified 2002

## References
- Fimognari GM and Rodwell VW. Substrate-competitive inhibition of bacterial mevalonate:nicotinamide-adenine dinucleotide oxidoreductase (acylating CoA). Biochemistry 4:2086-2090 (1965)
